EC 3.1.3.2: acid phosphatase (BRENDA) (part 10 of 16)

Protein in Haemophilus influenzae: studied in [Ou 2006, Felts 2007]; hel (P26093) [Singh 2010]
Substrates and products in Haemophilus influenzae: phosphoenolpyruvate + H2O -> pyruvate + phosphate [Ou 2006]; 4-methylumbelliferyl phosphate + H2O -> 4-methylumbelliferol + phosphate [Felts 2007]; nicotinamide mononucleotide + H2O -> nicotinamide riboside + phosphate [Felts 2007, Singh 2010]; p-nitrophenyl phosphate + H2O -> p-nitrophenol + phosphate [Felts 2007]; phenyl phosphate + H2O -> phenol + phosphate [Felts 2007]; phosphotyrosine + H2O -> tyrosine + phosphate [Felts 2007]; 2'-AMP + H2O -> adenosine + phosphate [Singh 2010]; 3'-AMP + H2O -> adenosine + phosphate [Singh 2010]; 5'-AMP + H2O -> adenosine + phosphate [Singh 2010]
Metals and ions in Haemophilus influenzae: Mg2+ (metalloenzyme with Mg2+ being the most likely metal ion in the crystalline recombinant enzyme) [Felts 2007]
Inhibitors (-) in Haemophilus influenzae: tungstate [Felts 2007]
KM in Haemophilus influenzae: 0.23 mM for 5'-AMP (pH 5.5, 25°C) [Singh 2010]; 0.7 mM for nicotinamide mononucleotide (pH 5.5, 25°C) [Singh 2010]; 0.8 mM for 3'-AMP (pH 5.5, 25°C) [Singh 2010]; 6 mM for 2'-AMP (pH 5.5, 25°C) [Singh 2010]
kcat in Haemophilus influenzae: 0.07 s-1 for 5'-AMP (pH 5.5, 25°C) [Singh 2010]; 0.1 s-1 for 3'-AMP (pH 5.5, 25°C) [Singh 2010]; 0.11 s-1 for 2'-AMP (pH 5.5, 25°C) [Singh 2010]; 0.52 s-1 for nicotinamide mononucleotide (pH 5.5, 25°C) [Singh 2010]
Localisation in Haemophilus influenzae: membrane (localised to the bacterial outer membrane) [Singh 2010]
Variants in Haemophilus influenzae: F48C (reduced phosphatase activity) [Felts 2007]; N218Q (reduced phosphatase activity) [Felts 2007]; Q39E (reduced phosphatase activity) [Felts 2007]; D66N (D66N, a mutant of P4 in which the residue that protonates the leaving group (Asp66) is changed to Asn, is used for structure determination of enzyme-substrate complexes. Structures of D66N complexed with nicotinamide mononucleotide and 5'-AMP are determined at high-resolution limits of 1.35 A and 1.55 A, respectively) [Singh 2010]
Subunits in Haemophilus influenzae: homodimer (x-ray crystallography) [Felts 2007]
Molecular weight in Haemophilus influenzae: 28510 Da (full-length recombinant P4, mass spectrometry analysis) [Ou 2006]; 28000 Da (SDS-PAGE) [Felts 2007]
pH optimum in Haemophilus influenzae: 5.5 (assay at) [Singh 2010]
Temperature optimum in Haemophilus influenzae: 25 °C (assay at) [Singh 2010]
Crystal structure in Haemophilus influenzae: sitting drop vapour diffusion method with of 0.2 M MgCl2, 0.1 M Tris-HCl pH 8.1-8.5 and 28-36% (w/v) PEG 4000 [Ou 2006]; sitting drop vapour diffusion method with 0.2 M MgCl2, 0.1 M Tris-HCl, pH 8.1-8.5, and 28-36% (w/v) PEG 4000 [Felts 2007]; crystal structures of a substrate-trapping mutant P4 enzyme complexed with nicotinamide mononucleotide, 5'-AMP, 3'-AMP, and 2'-AMP. The structures reveal an anchor-shaped substrate-binding cavity comprising a conserved hydrophobic box that clamps the nucleotide base, a buried phosphoryl binding site, and three solvent-filled pockets that contact the ribose and the hydrogen-bonding edge of the base. Two solvent-filled pockets flanking the ribose are key to the dual recognition of 5'-nucleotides and 3'-nucleotides. These pockets minimize the enzyme's direct interactions with the ribose and provide sufficient space to accommodate 5' substrates in an anti conformation and 3' substrates in a syn conformation [Singh 2010]
Cloning in Haemophilus influenzae: expressed in Escherichia coli strain BL21(DE3) [Ou 2006]; expressed in Escherichia coli [Felts 2007]; expressed in Escherichia coli as a His-tagged fusion protein [Singh 2010]
Purification in Haemophilus influenzae: HiTrap Chelating HP column chromatography, Cu-affinity column chromatography, and HiTrap SP Sepharose column chromatography [Ou 2006]; using Ni-NTA chromatography [Singh 2010]
Names used in Haemophilus influenzae: lipoprotein e (class C acid phosphatase) [Ou 2006]; P4 [Ou 2006, Felts 2007]; lipoprotein e acid phosphatase [Felts 2007]; e (P4) phosphatase [Singh 2010]

Protein in Vigna aconitifolia: studied in [Al-Omair 2010, Anand 2014, Srivastava 2014, Srivastava 2015]
Substrates and products in Vigna aconitifolia: 4-nitrophenyl phosphate + H2O -> 4-nitrophenol + phosphate [Al-Omair 2010, Anand 2014]; D-fructose 6-phosphate + H2O -> D-fructose + phosphate (decreased activity compared to substrate 4-nitrophenyl phosphate) [Al-Omair 2010]; sodium phytate + H2O -> ? (decreased activity compared to substrate 4-nitrophenyl phosphate) [Al-Omair 2010]; 2-naphthyl phosphate + H2O -> 2-naphthol + phosphate (59% of the activity with 4-nitrophenyl phosphate) [Anand 2014]; 5'-ADP + H2O -> 5'-AMP + phosphate (24% of the activity with 4-nitrophenyl phosphate) [Anand 2014]; 5'-AMP + H2O -> adenosine + phosphate (38% of the activity with 4-nitrophenyl phosphate) [Anand 2014]; enzyme additionally cleaves glucose 6-phosphate and fructose 6-phosphate with similar activity as AMP [Anand 2014]; 4-nitrophenyl phosphate -> 4-nitrophenol + phosphate [Srivastava 2014]
Inhibitors (-) in Vigna aconitifolia: Cu2+ [Anand 2014]; F- [Anand 2014]; Fe3+ [Anand 2014]; Mo6+ [Anand 2014]; phosphate [Anand 2014]; Cu2+ (noncompetitive) [Srivastava 2015]; F- (potent inhibitor, mixed type inhibition) [Srivastava 2015]; Fe3+ (potent inhibitor, mixed type inhibition) [Srivastava 2015]; Mn2+ (weak inhibitor) [Srivastava 2015]; molybdate (potent inhibitor, mixed type inhibition) [Srivastava 2015]; phosphate (competitive inhibition) [Srivastava 2015]; Zn2+ (weak inhibitor) [Srivastava 2015]
KM in Vigna aconitifolia: 133 mM for 4-nitrophenyl phosphate (pH 5.4, 30°C) [Al-Omair 2010]; 0.1 mM for 5'-AMP (pH 5.0 30°C) [Anand 2014]; 0.11 mM for 5'-ADP (pH 5.0 30°C) [Anand 2014]; 0.13 mM for 2-naphthyl phosphate (pH 5.0 30°C) [Anand 2014]; 0.15 mM for 4-nitrophenyl phosphate (pH 5.0 30°C) [Anand 2014]; 0.37 mM for 4-nitrophenyl phosphate (pH 5.0, 37°C, enzyme immobilized onto chitosan beads) [Srivastava 2014]
Specific activity in Vigna aconitifolia: 29.6 µmol/min/mg (pH 5.0, 30°C) [Anand 2014]
Source tissue in Vigna aconitifolia: seed [Anand 2014, Srivastava 2014, Srivastava 2015]
Subunits in Vigna aconitifolia: dimer (1 * 24000 plus 1 * 27000, SDS-PAGE) [Anand 2014]
Molecular weight in Vigna aconitifolia: 24000 Da (1 * 24000 plus 1 * 27000, SDS-PAGE) [Anand 2014]; 27000 Da (1 * 24000 plus 1 * 27000, SDS-PAGE) [Anand 2014]; 58000 Da (gel filtration) [Anand 2014]
pH optimum in Vigna aconitifolia: 5.4 [Al-Omair 2010]; 5 [Anand 2014]
pH range in Vigna aconitifolia: 3.6-5.4 (enzyme activity increases gradually) [Al-Omair 2010]; 4.6-6 [Anand 2014]
Temperature optimum in Vigna aconitifolia: 30 °C [Al-Omair 2010]; 60 °C [Anand 2014]
Thermal stability in Vigna aconitifolia: 50 °C (after 50°C activity decreases continously) [Al-Omair 2010]
Purification in Vigna aconitifolia: ammonium sulfate precipitation, chromatographic adsorption by DEAE-cellulose and sephadex G200. Protein is purified up to 60fold [Al-Omair 2010]
Application in Vigna aconitifolia: synthesis (immobilization of enzyme onto glutaraldehyde activated chitosan beads. Chitosan beads activated with 2% of glutaraldehyde demonstrate maximum immobilization yield of about 83%. The immobilized enzyme shows optimum activity at pH 7.0, while the soluble form is maximally active at pH 5.0. Both soluble and immobilized acid phosphatase exhibit maximum activity at 60°C. The immobilization on chitosan beads enhances the shelf life of acid phosphatase. The immobilized enzyme retains its more than 50% hydrolytic activity for approximately two months and can be reused for more than 40 cycles of reaction) [Srivastava 2014]
Names used in Vigna aconitifolia: acid phosphatase [Al-Omair 2010]

Protein in Trichoderma harzianum: studied in [Leitao 2010, Souza 2016]
Substrates and products in Trichoderma harzianum: p-nitrophenyl phosphate + H2O -> p-nitrophenol + phosphate (further substrates: AMP, ADP, ATP, phenyl phosphate, fructose 6-phosphate and glucose 1-phosphate) [Leitao 2010]; 4-nitrophenyl phosphate + H2O -> 4-nitrophenol + phosphate (100% activity) [Souza 2016]; ADP + H2O -> AMP + phosphate (39% activity compared to 4-nitrophenyl phosphate) [Souza 2016]; AMP + H2O -> adenosine + phosphate (30% activity compared to 4-nitrophenyl phosphate) [Souza 2016]; ATP + H2O -> ADP + phosphate (25.3% activity compared to 4-nitrophenyl phosphate) [Souza 2016]; beta-D-glucose 1-phosphate + H2O -> beta-D-glucose + phosphate (35.5% activity compared to 4-nitrophenyl phosphate) [Souza 2016]; D-fructose 6-phosphate + H2O -> D-fructose + phosphate (33% activity compared to 4-nitrophenyl phosphate) [Souza 2016]; D-glucose 1-phosphate + H2O -> D-glucose + phosphate (49.4% activity compared to 4-nitrophenyl phosphate) [Souza 2016]; phenyl phosphate + H2O -> phenol + phosphate (52.3% activity compared to 4-nitrophenyl phosphate) [Souza 2016]; phytic acid + H2O -> ? (20.5% activity compared to 4-nitrophenyl phosphate) [Souza 2016]
Metals and ions in Trichoderma harzianum: the enzyme does not require metal divalent ions [Souza 2016]
Activators (+) in Trichoderma harzianum: EDTA (137.6% activity at 5 mM) [Souza 2016]; sodium tartrate (114.4% activity at 5 mM) [Souza 2016]
Inhibitors (-) in Trichoderma harzianum: not inhibited by tartrate, EDTA, EGTA [Leitao 2010]; phosphate (partially inhibited) [Leitao 2010]; sodium tungstate (strongly inhibited) [Leitao 2010]; Ca2+ (93.5% residual activity at 5 mM) [Souza 2016]; phosphate (33% residual activity at 5 mM) [Souza 2016]; tungstate (1% residual activity at 5 mM) [Souza 2016]
KM in Trichoderma harzianum: 0.000165 mM for p-nitrophenyl phosphate [Leitao 2010]; 0.000027 mM for 4-nitrophenyl phosphate (at pH 3.8 and 65°C) [Souza 2016]
Specific activity in Trichoderma harzianum: 12.4 µmol/min/mg [Leitao 2010]
Source tissue in Trichoderma harzianum: culture filtrate [Leitao 2010]
Post-translational modification in Trichoderma harzianum: glycoprotein [Souza 2016]
Subunits in Trichoderma harzianum: x * 58000, SDS-PAGE [Leitao 2010]; homotetramer (4 * 90000, SDS-PAGE) [Souza 2016]
Molecular weight in Trichoderma harzianum: 58000 Da (x * 58000, SDS-PAGE) [Leitao 2010]; 326000 Da (dynamic light scattering) [Souza 2016]
pH optimum in Trichoderma harzianum: 4.8 [Leitao 2010]; 3.8 [Souza 2016]
pH range in Trichoderma harzianum: 3.2-5.2 (more than 70% activity between pH 3.2 and 5.2) [Souza 2016]
Temperature optimum in Trichoderma harzianum: 55 °C (at pH 4.8) [Leitao 2010]; 65 °C [Souza 2016]
Temperature range in Trichoderma harzianum: 35-70 °C (about 30% activity at 35°C, about 40% activity at 40°C, about 60% activity at 45-50°C, about 65% activity at 55°C, about 92% activity at 60°C, 100% activity at 65°C, about 96% activity at 70°C, less than 10% activity at 80°C) [Souza 2016]
Thermal stability in Trichoderma harzianum: 45°C, pH5.0, 60 min: 86% activity, 50°C, pH5.0, 60 min: 67% activity, 55°C, pH4.8, 60 min: 67% activity [Leitao 2010]; 55 °C (the enzyme is stable at 55°C for 120 min, retaining 60% of its activity. The enzyme shows 61%, 48% and 27% activity after 60 min at 50°C, 55°C, and 60°C, respectively) [Souza 2016]
Purification in Trichoderma harzianum: hydrophobic interaction chromatography (phenyl-Sepharose) [Leitao 2010]; HiTrap phenyl column chromatography and Superdex 200 gel filtration [Souza 2016]
Names used in Trichoderma harzianum: acid phosphatase [Leitao 2010]; orthophosphoric-monoester phosphohydrolase [Leitao 2010]; ACPase II [Souza 2016]

Protein in Sinorhizobium meliloti: studied in [Deng 1998, Deng 2001, Lucchini 1990]
Substrates and products in Sinorhizobium meliloti: 1-naphthyl phosphate + H2O -> 1-naphthol + phosphate [Deng 1998, Deng 2001]; D-ribose 5-phosphate + H2O -> D-ribose + phosphate [Deng 1998, Deng 2001]; Glucose 6-phosphate + H2O -> Glucose + phosphate [Deng 1998]; inositol 1-phosphate + H2O -> inositol + phosphate (D,L-myo-inositol 1-phosphate) [Deng 1998]; p-nitrophenyl phosphate + H2O -> p-nitrophenol + phosphate [Deng 1998]; phenyl phosphate + H2O -> phenol + phosphate [Deng 1998, Deng 2001]; 4-nitrophenyl phosphate + H2O -> 4-nitrophenol + phosphate [Deng 2001, Lucchini 1990]; AMP + H2O -> adenosine + phosphate [Deng 2001]; ATP + H2O -> ? [Deng 2001]; bis-p-nitrophenyl phosphate + H2O -> p-nitrophenol + p-nitrophenyl phosphate [Deng 2001]; DL-myo-inositol-1-monophosphate + H2O -> DL-myo-inositol + phosphate [Deng 2001]; no activity detected with: DL-myo-inositol-hexaphosphate, D-glucose 6-phosphate, O-phospho-DL-serine, O-phospho-DL-tyrosine and O-phospho-DL-threonine [Deng 2001]; phenolphthalein diphosphate + H2O -> ? [Deng 2001]; 2-naphthyl phosphate + H2O -> 2-naphthol + phosphate [Lucchini 1990]; no activity with phosphorylcholine and phosphorylethanolamine as substrates [Lucchini 1990]; pyridoxal 5'-phosphate + H2O -> pyridoxal + phosphate [Lucchini 1990]
Metals and ions in Sinorhizobium meliloti: Mg2+ [Lucchini 1990]
Activators (+) in Sinorhizobium meliloti: the enzyme is induced by choline and its metabolic derivatives in vivo, e.g. glutamate, dimethylglycine, sarcosine, and aspartate, slight induction by betaine [Lucchini 1990]
Inhibitors (-) in Sinorhizobium meliloti: D-mannitol/NH4Cl (strong inhibition) [Lucchini 1990]; D-serine [Lucchini 1990]; no inhibition by choline, betaine, trimethylammonium or phosphorylcholine at 5 mM each [Lucchini 1990]
KM in Sinorhizobium meliloti: 0.194 mM for 4-nitrophenyl phosphate (pH 4.8, 37°C) [Deng 2001]; 1.06 mM for Alpha-naphthyl phosphate (pH 4.8, 37°C) [Deng 2001]; 2.59 mM for Phenyl phosphate (pH 4.8, 37°C) [Deng 2001]
Specific activity in Sinorhizobium meliloti: 70 µmol/min/mg [Deng 2001]
Localisation in Sinorhizobium meliloti: periplasm [Deng 2001, Lucchini 1990]
Subunits in Sinorhizobium meliloti: dimer (2 * 35800, SDS-PAGE) [Deng 2001]
Molecular weight in Sinorhizobium meliloti: 66000 Da (gel filtration) [Deng 1998]; 35800 Da (2 * 35800, SDS-PAGE) [Deng 2001]; 70000 Da (gel filtration) [Deng 2001]
pH optimum in Sinorhizobium meliloti: 6.5 (hydrolysis of p-nitrophenyl phosphate) [Deng 1998]; 4.5-5 (reaction with 4-nitrophenyl phosphate) [Deng 2001]; 6.5 (reaction with phenyl phosphate) [Deng 2001]; 5 (assay at) [Lucchini 1990]
pH range in Sinorhizobium meliloti: 2.5-6 (pH 2.0: about 25% of maximal activity, pH 2.5: 65% of maximal activity, pH 6.0: about 40% of maximal activity, reaction with 4-nitrophenyl phosphate) [Deng 2001]; 6-7 (pH 6.0: about 40% of maximal activity, pH 7.0: about 35% of maximal activity, reaction with phenyl phosphate) [Deng 2001]
Temperature optimum in Sinorhizobium meliloti: 37 °C (assay at) [Lucchini 1990]
Cloning in Sinorhizobium meliloti: expression in Escherichia coli [Deng 1998]
Purification in Sinorhizobium meliloti: partial [Deng 2001]
Names used in Sinorhizobium meliloti: NapE [Deng 2001]

Protein in Latilactobacillus curvatus: studied in [Magboul 2000]
Substrates and products in Latilactobacillus curvatus: 1-naphthyl phosphate + H2O -> 1-naphthol + phosphate (5% of the activity with 4-nitrophenyl phosphate) [Magboul 2000]; 2-naphthyl phosphate + H2O -> 2-naphthol + phosphate (26% of the activity with 4-nitrophenyl phosphate) [Magboul 2000]; 4-nitrophenyl phosphate + H2O -> 4-nitrophenol + phosphate [Magboul 2000]; 5'-ADP + H2O -> ? (3% of the activity with 4-nitrophenyl phosphate) [Magboul 2000]; 5'-AMP + H2O -> adenosine + phosphate (13% of the activity with 4-nitrophenyl phosphate) [Magboul 2000]; 5'-ATP + H2O -> ? (18% of the activity with 4-nitrophenyl phosphate) [Magboul 2000]; alpha-D-glucose 1-phosphate + H2O -> alpha-D-glucose + phosphate (9% of the activity with 4-nitrophenyl phosphate) [Magboul 2000]; alpha-D-glucose 6-phosphate + H2O -> alpha-D-glucose + phosphate (58% of the activity with 4-nitrophenyl phosphate) [Magboul 2000]; D-fructose 6-phosphate + H2O -> D-fructose + phosphate (87% of the activity with 4-nitrophenyl phosphate) [Magboul 2000]; O-phospho-DL-serine + H2O -> ? (16% of the activity with 4-nitrophenyl phosphate) [Magboul 2000]; O-phospho-DL-threonine + H2O -> ? (5% of the activity with 4-nitrophenyl phosphate) [Magboul 2000]; O-phospho-DL-tyrosine + H2O -> ? (4% of the activity with 4-nitrophenyl phosphate) [Magboul 2000]
Metals and ions in Latilactobacillus curvatus: HgCl2 (0.1 mM, activation to 130% of control) [Magboul 2000]; MnCl2 (0.1 mM, activation to 119% of control) [Magboul 2000]
Activators (+) in Latilactobacillus curvatus: 1,10-phenanthroline (10 mM, activation to 156% of control) [Magboul 2000]; EDTA (10 mM, activation to 171% of control) [Magboul 2000]
Inhibitors (-) in Latilactobacillus curvatus: 2-mercaptoethanol (10 mM, 27% inhibition) [Magboul 2000]; BaCl2 (10 mM, 16% inhibition) [Magboul 2000]; CaCl2 (10 mM, 15% inhibition) [Magboul 2000]; Hexametaphosphate (10 mM, 44% inhibition) [Magboul 2000]; HgCl2 (10 mM, 83% inhibition) [Magboul 2000]; MnCl2 (10 mM, 65% inhibition) [Magboul 2000]; NaF (0.1 mM, 88% inhibition, complete inhibition at 1 mM) [Magboul 2000]; PCMB (10 mM, 35% inhibition) [Magboul 2000]; PMSF (10 mM, 85% inhibition) [Magboul 2000]; tripolyphosphate (10 mM, 54% inhibition) [Magboul 2000]; ZnCl2 (11 mM, 87% inhibition) [Magboul 2000]
Specific activity in Latilactobacillus curvatus: 1675 µmol/min/mg [Magboul 2000]
Subunits in Latilactobacillus curvatus: tetramer (4 * 26000, SDS-PAGE) [Magboul 2000]
Molecular weight in Latilactobacillus curvatus: 26000 Da (4 * 26000, SDS-PAGE) [Magboul 2000]; 104000 Da (gel filtration) [Magboul 2000]
pH optimum in Latilactobacillus curvatus: 4.5 [Magboul 2000]
pH range in Latilactobacillus curvatus: 4-6 (pH 4.0: about 60% of maximal activity, pH 6.0: about 35% of maximal activity) [Magboul 2000]
Temperature optimum in Latilactobacillus curvatus: 70 °C [Magboul 2000]
Temperature range in Latilactobacillus curvatus: 40-80 °C (40°C: about 30% of maximal activity, 80°C: about 40% of maximal activity) [Magboul 2000]
Thermal stability in Latilactobacillus curvatus: 60 °C (pH 4.5, 60 min, about 10% loss of activity) [Magboul 2000]; 70 °C (pH 4.5, 30 min, more than 65% of the activity is retained) [Magboul 2000]; 75 °C (pH 4.5, 30 min, about 80% loss of activity) [Magboul 2000]; 80 °C (pH 4.5, 10 min, about 80% loss of activity) [Magboul 2000]

Protein in Hordeum vulgare: multiple enzyme forms [Panara 1990]
Substrates and products in Hordeum vulgare: 1-naphthyl phosphate + H2O -> 1-naphthol + phosphate (80% of the activity with p-nitrophenyl phosphate) [Panara 1990]; 2-naphthyl phosphate + H2O -> 2-naphthol + phosphate (105% of the activity with p-nitrophenyl phosphate) [Panara 1990]; ADP + H2O -> AMP + phosphate (20% of the activity with p-nitrophenyl phosphate) [Panara 1990]; AMP + H2O -> adenosine + phosphate (18% of the activity with p-nitrophenyl phosphate) [Panara 1990]; ATP + H2O -> ADP + phosphate (75% of the activity with p-nitrophenyl phosphate) [Panara 1990]; glucose 1-phosphate + H2O -> glucose + phosphate (33% of the activity with p-nitrophenyl phosphate) [Panara 1990]; O-phospho-L-Tyr + H2O -> Tyr + phosphate (62% of the activity with p-nitrophenyl phosphate) [Panara 1990]; O-phosphoserine + H2O -> Ser + phosphate (48% of the activity with p-nitrophenyl phosphate) [Panara 1990]; p-nitrophenyl phosphate + H2O -> p-nitrophenol + phosphate [Panara 1990]; phenyl phosphate + H2O -> phenol + phosphate (80% of the activity with p-nitrophenyl phosphate) [Panara 1990]; phosphothreonine + H2O -> Thr + phosphate (25% of the activity with p-nitrophenyl phosphate) [Panara 1990]
Activators (+) in Hordeum vulgare: EDTA (0.25-10 mM, slight activation) [Panara 1990]; Triton X-100 (0.05-1.5%, slight activation) [Panara 1990]
Inhibitors (-) in Hordeum vulgare: Ag+ [Panara 1990]; diethyl dicarbonate [Panara 1990]; F- (NaF) [Panara 1990]; Hg2+ [Panara 1990]; molybdate [Panara 1990]; Pb2+ [Panara 1990]; phosphate (competitive) [Panara 1990]; Urea (2.5 M, 50% inhibition) [Panara 1990]; Zn2+ [Panara 1990]
KM in Hordeum vulgare: pH-dependence of Km [Panara 1990]; 0.12 mM for p-nitrophenyl phosphate (pH 4.8) [Panara 1990]; 0.19 mM for p-nitrophenyl phosphate (pH 4.2) [Panara 1990]; 0.32 mM for p-nitrophenyl phosphate (pH 4.0) [Panara 1990]
Specific activity in Hordeum vulgare: 8.7 µmol/min/mg [Panara 1990]
Localisation in Hordeum vulgare: cytoplasm [Panara 1990]
Source tissue in Hordeum vulgare: root [Panara 1990]
Subunits in Hordeum vulgare: dimer (2 * 38000, SDS-PAGE) [Panara 1990]
Molecular weight in Hordeum vulgare: 38000 Da (2 * 38000, SDS-PAGE) [Panara 1990]; 77600 Da (gel filtration) [Panara 1990]; 79000 Da (sucrose density gradient centrifugation) [Panara 1990]
pH optimum in Hordeum vulgare: 5.2-6.8 [Panara 1990]
Temperature optimum in Hordeum vulgare: 30-35 °C [Panara 1990]
Thermal stability in Hordeum vulgare: 40 °C (half-life: 40 min) [Panara 1990]; 50 °C (half-life: 5 min) [Panara 1990]
Purification in Hordeum vulgare: major cytoplasmic isoenzyme [Panara 1990]

Protein in Neurospora crassa: studied in [Hollander 1971, Jacobs 1971, Kuo 1961]
Substrates and products in Neurospora crassa: 2-glycerophosphate + H2O -> glycerol + phosphate [Hollander 1971, Kuo 1961]; alpha-glycerophosphate + H2O -> glycerol + phosphate [Hollander 1971]; a pyridine nucleoside 5'-triphosphate + H2O -> a pyridine nucleoside 5'-diphosphate + phosphate [Kuo 1961]; acetylphosphate + H2O -> acetate + phosphate [Kuo 1961]; alpha-glycerophosphate + H2O -> glycerol + phosphate (best substrate) [Kuo 1961]; carbamoyl phosphate + H2O -> carbamate + phosphate [Kuo 1961]; D-fructose 1,6-diphosphate + H2O -> ? [Kuo 1961]; D-fructose 6-phosphate + H2O -> D-fructose + phosphate [Kuo 1961]; glucosamine 6-phosphate + H2O -> glucosamine + phosphate [Kuo 1961]; Glucose 6-phosphate + H2O -> Glucose + phosphate [Kuo 1961]; histidinol phosphate + H2O -> histidinol + phosphate [Kuo 1961]; N-acetylglucosamine 1-phosphate + H2O -> N-acetylglucosamine + phosphate [Kuo 1961]; O-phospho L-homoserine + H2O -> homoserine + phosphate [Kuo 1961]; potassium phosphoramidate + H2O -> ? [Kuo 1961]; riboflavin 5'-phosphate + H2O -> riboflavin + phosphate [Kuo 1961]
Inhibitors (-) in Neurospora crassa: F- (competitive) [Hollander 1971, Kuo 1961]; molybdate [Hollander 1971, Kuo 1961]; oxalate [Hollander 1971, Kuo 1961]; Tartrate (D-(+)-tartrate) [Hollander 1971]; glucuronate [Kuo 1961]; glutamate [Kuo 1961]; L-malate (weak inhibition) [Kuo 1961]; p-chloromercuriphenyl sulfonate [Kuo 1961]; polyxenyl phosphate [Kuo 1961]; Tartrate [Kuo 1961]; thyroxine (completely inhibits hydrolysis of acetyl phosphate, no effect on hydrolysis of 2-glycerol phosphate or p-nitrophenyl phosphate) [Kuo 1961]
Specific activity in Neurospora crassa: 143 µmol/min/mg [Jacobs 1971]
Source tissue in Neurospora crassa: mycelium [Kuo 1961]
Post-translational modification in Neurospora crassa: glycoprotein (mannose and glucosamine residues account for 9.5% of the molecular weight) [Jacobs 1971]
Subunits in Neurospora crassa: dimer (2 * 42070, equilibrium sedimentation in 6 M guanidine hydrochloride) [Jacobs 1971]
Molecular weight in Neurospora crassa: 42070 Da (2 * 42070, equilibrium sedimentation in 6 M guanidine hydrochloride) [Jacobs 1971]; 85000 Da (sedimentation equilibrium analysis) [Jacobs 1971]
pH optimum in Neurospora crassa: 5.6 (hydrolysis of 2-glycerophosphate) [Hollander 1971]; 5.4-5.6 [Kuo 1961]; 5.6 (hydrolysis of 2-glycerophosphate or glucosamine 6-phosphate) [Kuo 1961]
pH stability in Neurospora crassa: 4.2 (0°C, 5 h, 28% loss of activity) [Kuo 1961]; 9 (0°C, 5 h, 50% loss of activity) [Kuo 1961]; 11.4 (0°C, 5 h, 11.4% loss of activity) [Kuo 1961]

Protein in Sorghum bicolor: studied in [Rengasamy 1981]
Substrates and products in Sorghum bicolor: 1-glycerate phosphate + H2O -> glycerate + phosphate [Rengasamy 1981]; 2-naphthyl phosphate + H2O -> 2-naphthol + phosphate [Rengasamy 1981]; 5'-ADP + H2O -> AMP + phosphate [Rengasamy 1981]; 5'-GMP + H2O -> guanosine + phosphate [Rengasamy 1981]; ATP + H2O -> ADP + phosphate [Rengasamy 1981]; creatine phosphate + H2O -> creatine + phosphate [Rengasamy 1981]; D-fructose 1,6-diphosphate + H2O -> ? [Rengasamy 1981]; D-fructose 6-phosphate + H2O -> D-fructose + phosphate [Rengasamy 1981]; D-ribose 5-phosphate + H2O -> D-ribose + phosphate [Rengasamy 1981]; diphosphate + H2O -> 2 phosphate [Rengasamy 1981]; glucose 1-phosphate + H2O -> glucose + phosphate [Rengasamy 1981]; Glucose 6-phosphate + H2O -> Glucose + phosphate [Rengasamy 1981]; GTP + H2O -> GDP + phosphate [Rengasamy 1981]; p-nitrophenyl phosphate + H2O -> p-nitrophenol + phosphate [Rengasamy 1981]; phenyl phosphate + H2O -> phenol + phosphate [Rengasamy 1981]; phosphopyruvate + H2O -> pyruvate + phosphate [Rengasamy 1981]; UTP + 2 H2O -> UMP + 2 phosphate [Rengasamy 1981]
Inhibitors (-) in Sorghum bicolor: ATP (competitive inhibitor of hydrolysis of p-nitrophenyl phosphate) [Rengasamy 1981]; F- [Rengasamy 1981]; Hg2+ (5 mM HgCl2, 82% inhibition) [Rengasamy 1981]; KH2PO4 [Rengasamy 1981]; molybdate [Rengasamy 1981]; Pb(CH3COO)2 [Rengasamy 1981]
KM in Sorghum bicolor: 0.3 mM for p-nitrophenyl phosphate [Rengasamy 1981]; 0.3 mM for Phenyl phosphate [Rengasamy 1981]
Localisation in Sorghum bicolor: thylakoid [Rengasamy 1981]
Source tissue in Sorghum bicolor: leaf [Rengasamy 1981]
Subunits in Sorghum bicolor: monomer (1 * 26000, SDS-PAGE) [Rengasamy 1981]
Molecular weight in Sorghum bicolor: 26000 Da (1 * 26000, SDS-PAGE) [Rengasamy 1981]; 27000 Da (gel filtration) [Rengasamy 1981]
pH optimum in Sorghum bicolor: 5 [Rengasamy 1981]
Thermal stability in Sorghum bicolor: 50 °C (30 min, 30% loss of activity) [Rengasamy 1981]
Stability in Sorghum bicolor: 5 M urea, 2 h, 71% of the initial activity is retained [Rengasamy 1981]; denaturation by guanidine hydrochloride and SDS [Rengasamy 1981]

Protein in Secale cereale x Triticum aestivum: X Triticosecale Wittmarck [Ching 1987]
Substrates and products in Secale cereale x Triticum aestivum: ADP + H2O -> AMP + phosphate (19% of the activity with p-nitrophenyl phosphate, enzyme from plump seed. 33% of the activity with p-nitrophenyl phosphate, enzyme from shriveled seed) [Ching 1987]; ATP + H2O -> ADP + phosphate (62% of the activity with p-nitrophenyl phosphate, enzyme from plump seed. 64% of the activity with p-nitrophenyl phosphate, enzyme from shriveled seed) [Ching 1987]; diphosphate + H2O -> 2 phosphate (86% of the activity with p-nitrophenyl phosphate, enzyme from plump seed. 84% of the activity with p-nitrophenyl phosphate, enzyme from shriveled seed) [Ching 1987]; GTP + H2O -> GDP + phosphate (74% of the activity with p-nitrophenyl phosphate, enzyme from plump seed. 69% of the activity with p-nitrophenyl phosphate, enzyme from shriveled seed) [Ching 1987]; p-nitrophenyl phosphate + H2O -> p-nitrophenol + phosphate [Ching 1987]; UTP + 2 H2O -> UMP + 2 phosphate (62% of the activity with p-nitrophenyl phosphate, enzyme from plump seed. 64% of the activity with p-nitrophenyl phosphate, enzyme from shriveled seed) [Ching 1987]
Metals and ions in Secale cereale x Triticum aestivum: Ca2+ (10 mM CaCl2, slight activation of hydrolysis of ATP, 2.3fold increase of activity with p-nitrophenyl phosphate) [Ching 1987]; Cu2+ (1 mM CuSO4, slight activation of ATP hydrolysis) [Ching 1987]; Mg2+ (10 mM MgCl2, 2-3fold increase of hydrolysis of p-nitrophenyl phosphate, slight increase of hydrolysis of ATP) [Ching 1987]; Zn2+ (1 mM ZnSO4, 1.4-1.5fold activation of ATP hydrolysis) [Ching 1987]
Activators (+) in Secale cereale x Triticum aestivum: ascorbate (10 mM, 1.8-2fold activation of ATP hydrolysis) [Ching 1987]
Inhibitors (-) in Secale cereale x Triticum aestivum: ascorbate (10 mM, hydrolysis of p-nitrophenyl phosphate) [Ching 1987]; citrate (40 mM, 30% inhibition of ATP hydrolysis of enzyme from plump seed) [Ching 1987]; Cu2+ (1 mM, hydrolysis of p-nitrophenyl phosphate) [Ching 1987]; EDTA (10 mM) [Ching 1987]; F- (5 mM NaF) [Ching 1987]; FeSO4 [Ching 1987]; Hg2+ (1 mM, inhibition of hydrolysis of p-nitrophenyl phosphate, slight increase of ATP hydrolysis) [Ching 1987]; molybdate [Ching 1987]; Pb(CH3COO)2 (10 mM, strong inhibition of enzyme from plump seed, weak inhibition of enzyme from shriveled seed, hydrolysis of p-nitrophenyl phosphate and ATP) [Ching 1987]; phosphate (at 1 mM or above, enzyme from plump seed) [Ching 1987]; Tartrate (10 mM, slight inhibition of hydrolysis of p-nitrophenyl phosphate with enzyme from plump seed, slight activation of ATP hydrolysis, enzyme from plump and shriveled seed) [Ching 1987]; Zn2+ (1 mM, hydrolysis of p-nitrophenyl phosphate) [Ching 1987]
KM in Secale cereale x Triticum aestivum: 0.32 mM for ATP (enzyme from plump seed) [Ching 1987]; 0.35 mM for p-nitrophenyl phosphate (enzyme from shriveled seed) [Ching 1987]; 0.5 mM for ATP (enzyme from shriveled seed) [Ching 1987]; 0.57 mM for p-nitrophenyl phosphate (enzyme from plump seed) [Ching 1987]
Source tissue in Secale cereale x Triticum aestivum: seed (shriveled and plump) [Ching 1987]
Post-translational modification in Secale cereale x Triticum aestivum: glycoprotein (contains 12% carbohydrate) [Ching 1987]
pH optimum in Secale cereale x Triticum aestivum: 4.5 (hydrolysis of ATP, enzyme from plump seed) [Ching 1987]; 4.8 (hydrolysis of p-nitrophenyl phosphate) [Ching 1987]; 5.5 (hydrolysis of ATP, enzyme from shriveled seed) [Ching 1987]

References:
[Panara 1990] Panara, F.; Pasqualini, S.; Antonielli, M. Multiple forms of barley root acid phosphatase: purification and some characteristics of the major cytoplasmic isoenzyme (1990), Biochim. Biophys. Acta, 1037, 73-80.
[Ching 1987] Ching, T.M.; Lin, T.P.; Metzger, R.J. Purification and properties of acid phosphatase from plump and shriveled seeds of triticale (1987), Plant Physiol., 84, 789-795.
[Rengasamy 1981] Rengasamy, A.; Selvam, R.; Gnanam, A. Isolation and properties of an acid phosphatase from thylakoid membranes of Sorghum vulgare (1981), Arch. Biochem. Biophys., 209, 230-236.
[Hollander 1971] Hollander, V.P. Acid phosphatases (1971), The Enzymes, 3rd Ed. (Boyer, P. D. , ed. ), 4, 449-498.
[Jacobs 1971] Jacobs, M.M.; Nyc, J.F.; Brown, D.M. Isolation and chemical properties of a repressible acid phosphatase in Neurospora crassa (1971), J. Biol. Chem., 246, 1419-1425.
[Kuo 1961] Kuo, M.H.; Blumenthal, H.J. Purification and properties of an acid phosphomonoesterase from Neurospora crassa (1961), Biochim. Biophys. Acta, 52, 13-29.
[Deng 1998] Deng, S.; Summer, M.L.; Kahn, M.L.; McDermott, T.R. Cloning and characterization of a Rhizobium meliloti nonspecific acid phosphatase (1998), Arch. Microbiol., 170, 18-26.
[Deng 2001] Deng, S.; Elkins, J.G.; Da, L.H.; Botero, L.M.; McDermott, T.R. Cloning and characterization of a second acid phosphatase from Sinorhizobium meliloti strain 104A14 (2001), Arch. Microbiol., 176, 255-263.
[Magboul 2000] Magboul, A.A.A.; McSweeney, P.L.H. Purification and properties of an acid phosphatase from Lactobacillus curvatus DPC2024 (2000), Int. Dairy J., 9, 849-855.
[Lucchini 1990] Lucchini, A.E.; Lisa, T.A.; Domenech, C.E. Choline derivatives increase two different acid phosphatases in Rhizobium meliloti and Pseudomonas aeruginosa (1990), Arch. Microbiol., 153, 596-599.
[Ou 2006] Ou, Z.; Felts, R.L.; Reilly, T.J.; Nix, J.C.; Tanner, J.J. Crystallization of recombinant Haemophilus influenzae e (P4) acid phosphatase (2006), Acta Crystallogr. Sect. F, 62, 464-466.
[Felts 2007] Felts, R.L.; Ou, Z.; Reilly, T.J.; Tanner, J.J. Structure of recombinant Haemophilus influenzae e (P4) acid phosphatase reveals a new member of the haloacid dehalogenase superfamily (2007), Biochemistry, 46, 11110-11119.
[Leitao 2010] Leitao, V.O.; de Melo Lima, R.C.; Vainstein, M.H.; Ulhoa, C.J. Purification and characterization of an acid phosphatase from Trichoderma harzianum (2010), Biotechnol. Lett., 32, 1083-1088.
[Al-Omair 2010] Al-Omair, M. Purification and biochemical characterization of acid phosphatase from Vigna aconitifolia (2010), Am. J. Plant Physiol., 5, 361-370.
[Singh 2010] Singh, H.; Schuermann, J.P.; Reilly, T.J.; Calcutt, M.J.; Tanner, J.J. Recognition of nucleoside monophosphate substrates by Haemophilus influenzae class C acid phosphatase (2010), J. Mol. Biol., 404, 639-649.
[Anand 2014] Anand, A.; Srivastava, P.K. Isolation and enzymatic properties of a nonspecific acid phosphatase from Vigna aconitifolia seeds (2014), Biotechnol. Appl. Biochem., 61, 145-152.
[Srivastava 2014] Srivastava, P.K.; Anand, A. Immobilization of acid phosphatase from Vigna aconitifolia seeds on chitosan beads and its characterization (2014), Int. J. Biol. Macromol., 64, 150-154.
[Srivastava 2015] Srivastava, P.K.; Anand, A. The inhibitory effect of metals and other ions on acid phosphatase activity from Vigna aconitifolia seeds (2015), Prep. Biochem. Biotechnol., 45, 33-41.
[Souza 2016] Souza, A.A.; Leitao, V.O.; Ramada, M.H.; Mehdad, A.; Georg, R.d.e. .C.; Ulhoa, C.J.; de Freitas, S.M. Trichoderma harzianum produces a new thermally stable acid phosphatase, with potential for biotechnological application (2016), PLoS ONE, 11, e0150455 .